Organism: Herminiimonas arsenicoxydans

Member: Cobyric acid synthase, gene cobQ (HEAR0970), UniProt A4G3R6
  Function: Catalyzes amidations at positions B, D, E, and G on adenosylcobyrinic A,C-diamide. NH(2) groups are provided by glutamine, and one molecule of ATP is hydrogenolyzed for each amidation.
  Evidence for the pathway: by sequence model

Sub-pathway: cob(II)yrinate a,c-diamide from sirohydrochlorin (anaerobic route)
Step 10 of 10: Cobyrinate a,c-diamide synthase, gene cbiA (HEAR0965), UniProt A4G3R1, EC 6.3.5.11
  cob(II)yrinate + 2 L-glutamine + 2 ATP + 2 H2O = cob(II)yrinate a,c diamide + 2 L-glutamate + 2 ADP + 2 phosphate + 2 H(+) [RHEA:26289]
  Cofactors: Mg(2+)
  Function: Catalyzes the ATP-dependent amidation of the two carboxylate groups at positions a and c of cobyrinate, using either L-glutamine or ammonia as the nitrogen source.
  Evidence for the pathway: by sequence model

Pathway: adenosylcobalamin biosynthesis (cofactor biosynthesis) in Herminiimonas arsenicoxydans.
